Regulated operon: ypcP
Organism: Bacillus subtilis 168
Source: DBTBS 4.1

Genes
Genes Synonyms Direction Genome position Function COG ID
ypcP
- 2310192..2311082

 

Operon evidence: Genome analysis; downstream genes are on the opposite strand
Reference: Genbank L77246

Promoters

No Data

Terminator

Terminator sequence Absolute position Position from stop codon Free energy [kcal/mol] Downstream of
CTGAACGCTAGAGAGATCGTTTAGATCCTCTCTAGCGTTTTGTATTGCTTTT
     >>>>>>>>>>>>>     <<<<<<<<<<<<<<
2310982..2311013
-821..-790
-22.1
ypcP
ACACCGCCGGTCAGCCGGCCTTTATCTTTCTTTTT
     >>>>>    <<<<<
2310878..2310891
-699..-686
-10.0
ypcP
